a cis,cis-delta17,29-3-oxo-C48:2-[acp] (cpd28408) in ModelSEED biochemistry

formula C62H114N3O10PR2S, charge 0; SMILES *[NH2+][C@@H](COP(=O)([O-])OCC(C)(C)[C@@H](O)C(=O)NCCC(=O)NCCSC(=O)CC(=O)CCCCCCCCCCCCC/C=C\CCCCCCCCCC/C=C\CCCCCCCCCCCCCCCCCC)C(*)=O

Synonyms: cis-cis-D17-29-3-oxo-C48-2-ACPs

MetaCyc cis-cis-D17-29-3-oxo-C48-2-ACPs

Formed in:
- Malonyl-acyl-carrierprotein- + a cis,cis-delta15,27-C46:2-[acp] <=> CO2 + Holo-ACP-Synthases + a cis,cis-delta17,29-3-oxo-C48:2-[acp] (rxn26690, EC 2.3.1.179)
- Malonyl-acyl-carrierprotein- + a cis,cis-delta15,27-C46:2-[acp] <=> CO2 + ACP + a cis,cis-delta17,29-3-oxo-C48:2-[acp] (rxn47514)
Consumed in:
- NADPH + H+ + a cis,cis-delta17,29-3-oxo-C48:2-[acp] <=> NADP + a cis,cis-delta17,29-3-hydroxyC48:2-[acp] (rxn26695, EC 1.1.1.100)